Interplay of Hypoxia Signaling on Mitochondrial Dysfunction and Inflammation in Cardiovascular Diseases and Cancer: From Molecular Mechanisms to Therapeutic Approaches
The Interplay of Hypoxia Signaling on Mitochondrial Dysfunction and Inflammation in Cardiovascular Diseases and Cancer: From Molecular Mechanisms to Therapeutic Approaches. Esmaa Bouhamida, et al. Biology (Basel). 2022 Feb;11(2):300. PMC8869508, F3

Inflammation and mitochondrial oxidative stress in response to hypoxic condition. During hypoxia, Hypoxic-inducible factor-1 α (HIF-1α) stimulates the transcription of target genes involved in inflammation and oxidative stress-transcription factors. Moreover, HIF-1α increased mitochondrial reactive oxygen species (mtROS) levels, activating nuclear factor kappa-light-chain-enhancer of activated B cells (NF-kB) transcription factor, stimulating the inflammasome genes expression, including NOD-, LRR- and pyrin domain-containing protein (NLRC)4, NLRP3, and interleukin 1β (IL1β) genes. Ultimately causing oxidative damage to the mitochondrial membrane, this event affects the membrane permeability, lipid peroxidation, and mtDNA, resulting in mitochondrial dysfunction. The FosfoInositide-3-Kinasi (PI3K)-protein kinase B (AKT)-mechanistic target of rapamycin (MTOR) pathway upregulates HIF-1α during hypoxia.

Automatic matches of the figure's words to Homo sapiens gene names (unchecked): NLRC4, NLRP3, IL1B, MAVS, NLRX1, MT-CO2
